Complex: SMAD3-VDR complex
Species: Mus musculus
Database: CORUM
Description: SMAD3 acts as coactivator of VDR and positively regulates vitamin D signaling pathway. SMAD7 inhibits the formation of the SMAD3-VDR complex.
Functions: regulation of RNA biosynthetic process; regulation of transcription, DNA-templated; signaling; transforming growth factor beta receptor signaling pathway; nucleus
Purification: anti tag coimmunoprecipitation
Reference: PMID 10224044

Subunits (2):
- Smad3 (SMAD family member 3): Mothers against decapentaplegic homolog 3
- Vdr (vitamin D (1,25-dihydroxyvitamin D3) receptor): Vitamin D3 receptor
